Doxorubicin hydrochloride
Type: chemical
Organism: Homo sapiens
Identifier: CHEBI:31522

Targets:
- Doxorubicin hydrochloride (chemical) down-regulates the activity of TOP2A by chemical inhibition. PMID 1963303